Interactions of Tat with host cellular proteins

Organism: Homo sapiens
Source: Reactome R-HSA-176034

Parent pathway: Host Interactions of HIV factors

The elongation of HIV-1 mRNA depends upon the interaction of Tat with the host P-TEFb complex (Hermann and Rice, 1995; Wei et al., 1998).
PMID: 7853496, 9491887

Steps in order:

Step 1: Formation of the P-TEFb(Cyclin T1:Cdk9) complex
Tat associates with the Cyclin T1 subunit of the cellular kinase complex TAK/P-TEFb and recruits this complex to the TAR sequence in the HIV-1 RNA (Wei et al. 1998). This association between TAT, TAR and TAK/P-TEFb is believed to bring the catalytic subunit of TAK/P-TEFb in close proximity to Pol II where it hyperphosphorylates the CTD of Pol II .
CCNT1 + CDK9 → P-TEFb(Cyclin T1:Cdk9) complex
Location: nucleoplasm
Where:
  P-TEFb(Cyclin T1:Cdk9) complex = complex of CCNT1, CDK9
PMID: 9356449, 9491887
Next: step 2

Step 2: Association of Tat with P-TEFb(Cyclin T1:Cdk9)
Tat associates with the Cyclin T1 subunit of P-TEFb (Cyclin T1:Cdk9) through a region of cysteine-rich and core sequences referred to as the ARM domain within Tat (Wei et al., 1998; see also Herrmann 1995). This interaction is believed to involve metal ions stabilized by cysteine residues in both proteins (Bieniasz et al., 1998; Garber et al., 1998).
Tat (P04608) + P-TEFb(Cyclin T1:Cdk9) complex → Tat:P-TEFb(Cyclin T1:Cdk9) complex
Location: nucleoplasm
Where:
  Tat:P-TEFb(Cyclin T1:Cdk9) complex = complex of Tat (P04608), P-TEFb(Cyclin T1:Cdk9) complex
PMID: 7853496, 9843510, 9832504, 9491887

Genes (2): CCNT1, CDK9
HIV-1 M:B_HXB2R genes: tat